Curated chemical-gene interactions, Comparative Toxicogenomics Database (part 15 of 19)
Organism: Rattus norvegicus

- Fatty Acids, Omega-3 inhibits the reaction [[[[nickel chloride results in increased abundance of Nickel] co-treated with [the compound Chloride results in increased abundance of the compound]] affects glutathione biosynthetic process] which results in decreased abundance of Glutathione], in Kidney (PMID 31639282)
- Fatty Acids, Omega-3 inhibits the reaction [[[[nickel chloride results in increased abundance of Nickel] co-treated with [the compound Chloride results in increased abundance of the compound]] affects glutathione biosynthetic process] which results in decreased abundance of Glutathione], in Liver (PMID 31639282)
- Glutathione inhibits the reaction [the compound results in decreased glutathione biosynthetic process], in Neuroglia, Cell Line, Tumor (PMID 18573614)
- [[nickel chloride results in increased abundance of Nickel] co-treated with [the compound Chloride results in increased abundance of the compound]] affects glutathione biosynthetic process, in Kidney (PMID 31639282)
- [[nickel chloride results in increased abundance of Nickel] co-treated with [the compound Chloride results in increased abundance of the compound]] affects glutathione biosynthetic process, in Liver (PMID 31639282)
- [[[nickel chloride results in increased abundance of Nickel] co-treated with [the compound Chloride results in increased abundance of the compound]] affects glutathione biosynthetic process] which results in decreased abundance of Glutathione, in Kidney (PMID 31639282)
- [[[nickel chloride results in increased abundance of Nickel] co-treated with [the compound Chloride results in increased abundance of the compound]] affects glutathione biosynthetic process] which results in decreased abundance of Glutathione, in Liver (PMID 31639282)
- Plant Preparations inhibits the reaction [the compound results in decreased glutathione biosynthetic process], in Heart (PMID 22995158)
- Quercetin inhibits the reaction [the compound results in decreased glutathione biosynthetic process], in Heart (PMID 23543441)
- Quercetin inhibits the reaction [the compound results in decreased glutathione biosynthetic process], in Brain (PMID 24952260)
- Acetylcysteine inhibits the reaction [[[the compound Chloride results in increased abundance of the compound] which affects glutathione metabolic process] which results in decreased abundance of Glutathione], in PC12 Cells (PMID 34767868)
- bergenin inhibits the reaction [[the compound affects glutathione metabolic process] which results in decreased abundance of Glutathione], in Kidney (PMID 37949422)
- the compound affects glutathione metabolic process, in Kidney (PMID 36052148, 37949422, 38255838)
- the compound affects glutathione metabolic process, in Kidney, Cell Line, Transformed (PMID 39025289)
- the compound affects glutathione metabolic process, in Brain (PMID 35316447)
- the compound affects glutathione metabolic process, in Liver (PMID 35714484, 37886005)
- the compound affects glutathione metabolic process, in Kidney Tubules, Proximal, Cells, Cultured, Intracellular Space (PMID 38255838)
- [the compound affects glutathione metabolic process] which results in decreased abundance of Glutathione, in Kidney (PMID 37949422, 38255838)
- [the compound affects glutathione metabolic process] which results in decreased abundance of Glutathione, in Kidney, Cell Line, Transformed, Intracellular Space (PMID 39025289)
- [the compound affects glutathione metabolic process] which results in decreased abundance of Glutathione, in Brain (PMID 35316447)
- [the compound affects glutathione metabolic process] which results in decreased abundance of Glutathione, in Liver (PMID 37886005)
- [the compound affects glutathione metabolic process] which results in decreased abundance of Glutathione, in Kidney Tubules, Proximal, Cells, Cultured, Intracellular Space (PMID 38255838)
- [the compound affects glutathione metabolic process] which results in increased abundance of Glutathione, in Liver (PMID 35714484)
- [the compound affects glutathione metabolic process] which results in increased abundance of Glutathione, in Kidney (PMID 36052148)
- [the compound Chloride results in increased abundance of the compound] which affects glutathione metabolic process, in PC12 Cells (PMID 34767868)
- [the compound Chloride results in increased abundance of the compound] which affects glutathione metabolic process, in Kidney (PMID 35384154)
- [the compound Chloride results in increased abundance of the compound] which affects glutathione metabolic process, in Liver (PMID 36718047)
- [the compound Chloride results in increased abundance of the compound] which affects glutathione metabolic process, in Plasma (PMID 26089033)
- [the compound Chloride results in increased abundance of the compound] which affects glutathione metabolic process, in Erythrocytes, Membranes (PMID 26089033)
- [[the compound Chloride results in increased abundance of the compound] which affects glutathione metabolic process] which results in decreased abundance of Glutathione, in PC12 Cells (PMID 34767868)
- [[the compound Chloride results in increased abundance of the compound] which affects glutathione metabolic process] which results in decreased abundance of Glutathione, in Kidney (PMID 35384154)
- [[the compound Chloride results in increased abundance of the compound] which affects glutathione metabolic process] which results in decreased abundance of Glutathione, in Liver (PMID 36718047)
- [[the compound Chloride results in increased abundance of the compound] which affects glutathione metabolic process] which results in decreased abundance of Glutathione, in Plasma (PMID 26089033)
- [[the compound Chloride results in increased abundance of the compound] which affects glutathione metabolic process] which results in decreased abundance of Glutathione, in Erythrocytes, Membranes (PMID 26089033)
- carvacrol inhibits the reaction [[the compound affects glutathione metabolic process] which results in decreased abundance of Glutathione], in Brain (PMID 35316447)
- Deferoxamine inhibits the reaction [[the compound affects glutathione metabolic process] which results in decreased abundance of Glutathione], in Kidney, Cell Line, Transformed, Intracellular Space (PMID 39025289)
- dendropanoxide inhibits the reaction [[[the compound Chloride results in increased abundance of the compound] which affects glutathione metabolic process] which results in decreased abundance of Glutathione], in Liver (PMID 36718047)
- ferrostatin-1 inhibits the reaction [[the compound affects glutathione metabolic process] which results in decreased abundance of Glutathione], in Kidney, Cell Line, Transformed, Intracellular Space (PMID 39025289)
- galangin inhibits the reaction [[[the compound Chloride results in increased abundance of the compound] which affects glutathione metabolic process] which results in decreased abundance of Glutathione], in Kidney (PMID 35384154)
- Gallic Acid inhibits the reaction [[the compound affects glutathione metabolic process] which results in decreased abundance of Glutathione], in Liver (PMID 37886005)
- gamma-glutamylcysteine inhibits the reaction [[[the compound Chloride results in increased abundance of the compound] which affects glutathione metabolic process] which results in decreased abundance of Glutathione], in PC12 Cells (PMID 34767868)
- Grape Seed Proanthocyanidins inhibits the reaction [[[the compound Chloride results in increased abundance of the compound] which affects glutathione metabolic process] which results in decreased abundance of Glutathione], in Plasma (PMID 26089033)
- Grape Seed Proanthocyanidins inhibits the reaction [[[the compound Chloride results in increased abundance of the compound] which affects glutathione metabolic process] which results in decreased abundance of Glutathione], in Erythrocytes, Membranes (PMID 26089033)
- [Lead co-treated with the compound co-treated with Mercury co-treated with Arsenic] affects glutathione metabolic process, in Liver (PMID 37676925)
- [[Lead co-treated with the compound co-treated with Mercury co-treated with Arsenic] affects glutathione metabolic process] which results in decreased abundance of Glutathione, in Liver (PMID 37676925)
- Quercetin inhibits the reaction [[the compound affects glutathione metabolic process] which results in increased abundance of Glutathione], in Liver (PMID 35714484)
- Quercetin inhibits the reaction [[the compound affects glutathione metabolic process] which results in increased abundance of Glutathione], in Kidney (PMID 36052148)
- [Selenium co-treated with Zinc] inhibits the reaction [[[Lead co-treated with the compound co-treated with Mercury co-treated with Arsenic] affects glutathione metabolic process] which results in decreased abundance of Glutathione], in Liver (PMID 37676925)
- Selenium inhibits the reaction [[[Lead co-treated with the compound co-treated with Mercury co-treated with Arsenic] affects glutathione metabolic process] which results in decreased abundance of Glutathione], in Liver (PMID 37676925)
- Silymarin inhibits the reaction [[[the compound Chloride results in increased abundance of the compound] which affects glutathione metabolic process] which results in decreased abundance of Glutathione], in Liver (PMID 36718047)
- Zinc inhibits the reaction [[[Lead co-treated with the compound co-treated with Mercury co-treated with Arsenic] affects glutathione metabolic process] which results in decreased abundance of Glutathione], in Liver (PMID 37676925)
- zinc protoporphyrin inhibits the reaction [[the compound affects glutathione metabolic process] which results in decreased abundance of Glutathione], in Kidney, Cell Line, Transformed, Intracellular Space (PMID 39025289)
- Acetylcysteine inhibits the reaction [[the compound Chloride results in increased abundance of the compound] which results in decreased glutathione peroxidase activity], in PC12 Cells (PMID 34767868)
- agomelatine inhibits the reaction [[the compound Chloride results in increased abundance of the compound] which results in decreased glutathione peroxidase activity], in Lung (PMID 37819390)
- bergenin inhibits the reaction [the compound results in decreased glutathione peroxidase activity], in Kidney (PMID 37949422)
- [the compound Chloride results in increased abundance of the compound] which results in decreased glutathione peroxidase activity, in Serum (PMID 31390532)
- [the compound Chloride results in increased abundance of the compound] which results in decreased glutathione peroxidase activity, in Liver (PMID 31639282)
- [the compound Chloride results in increased abundance of the compound] which results in decreased glutathione peroxidase activity, in PC12 Cells (PMID 34767868)
- [the compound Chloride results in increased abundance of the compound] which results in decreased glutathione peroxidase activity, in Cerebral Cortex (PMID 35489423)
- [the compound Chloride results in increased abundance of the compound] which results in decreased glutathione peroxidase activity, in Hippocampus (PMID 35489423)
- [the compound Chloride results in increased abundance of the compound] which results in decreased glutathione peroxidase activity, in Kidney (PMID 30696534, 35384154)
- [the compound Chloride results in increased abundance of the compound] which results in decreased glutathione peroxidase activity, in Erythrocytes, Membranes (PMID 26089033)
- [the compound Chloride results in increased abundance of the compound] which results in decreased glutathione peroxidase activity, in Testis (PMID 38841432)
- [the compound Chloride results in increased abundance of the compound] which results in decreased glutathione peroxidase activity, in Lung (PMID 37819390)
- [the compound co-treated with Plant Preparations] results in decreased glutathione peroxidase activity, in Heart (PMID 22995158)
- the compound results in decreased glutathione peroxidase activity, in Testis (PMID 15055539, 32347499)
- the compound results in decreased glutathione peroxidase activity, in Heart (PMID 21787725, 22995158, 23543441)
- the compound results in decreased glutathione peroxidase activity, in Kidney (PMID 37224935, 37342552, 37949422)
- the compound results in decreased glutathione peroxidase activity, in Liver, Fibroblasts, Cell Line (PMID 23577223)
- the compound results in decreased glutathione peroxidase activity, in Liver (PMID 37886005, 38238535)
- the compound results in decreased glutathione peroxidase activity, in Heart Ventricles (PMID 34237468)
- the compound results in decreased glutathione peroxidase activity, in Brain (PMID 35316447)
- the compound results in increased glutathione peroxidase activity, in Erythrocytes (PMID 19778222)
- carvacrol inhibits the reaction [the compound results in decreased glutathione peroxidase activity], in Brain (PMID 35316447)
- Chlorogenic Acid inhibits the reaction [[the compound Chloride results in increased abundance of the compound] which results in decreased glutathione peroxidase activity], in Serum (PMID 31390532)
- chrysin inhibits the reaction [the compound results in decreased glutathione peroxidase activity], in Kidney (PMID 37224935)
- Curcumin inhibits the reaction [[the compound Chloride results in increased abundance of the compound] which results in decreased glutathione peroxidase activity], in Testis (PMID 38841432)
- Fatty Acids, Omega-3 inhibits the reaction [[[nickel chloride results in increased abundance of Nickel] co-treated with [the compound Chloride results in increased abundance of the compound]] results in decreased glutathione peroxidase activity], in Liver (PMID 31639282)
- galangin inhibits the reaction [[the compound Chloride results in increased abundance of the compound] which results in decreased glutathione peroxidase activity], in Kidney (PMID 35384154)
- Gallic Acid inhibits the reaction [the compound results in decreased glutathione peroxidase activity], in Heart Ventricles (PMID 34237468)
- Gallic Acid inhibits the reaction [the compound results in decreased glutathione peroxidase activity], in Liver (PMID 37886005)
- gamma-glutamylcysteine inhibits the reaction [[the compound Chloride results in increased abundance of the compound] which results in decreased glutathione peroxidase activity], in PC12 Cells (PMID 34767868)
- Grape Seed Proanthocyanidins inhibits the reaction [[the compound Chloride results in increased abundance of the compound] which results in decreased glutathione peroxidase activity], in Erythrocytes, Membranes (PMID 26089033)
- morin inhibits the reaction [the compound results in decreased glutathione peroxidase activity], in Liver (PMID 38238535)
- [[nickel chloride results in increased abundance of Nickel] co-treated with [the compound Chloride results in increased abundance of the compound]] results in decreased glutathione peroxidase activity, in Liver (PMID 31639282)
- pinostrobin inhibits the reaction [the compound results in decreased glutathione peroxidase activity], in Kidney (PMID 37342552)
- Quercetin inhibits the reaction [the compound results in decreased glutathione peroxidase activity], in Heart (PMID 23543441)
- Quercetin inhibits the reaction [the compound results in decreased glutathione peroxidase activity], in Testis (PMID 32347499)
- agomelatine inhibits the reaction [[the compound Chloride results in increased abundance of the compound] which results in decreased glutathione transferase activity], in Lung (PMID 37819390)
- [the compound Chloride results in increased abundance of the compound] which results in decreased glutathione transferase activity, in Liver (PMID 31639282)
- [the compound Chloride results in increased abundance of the compound] which results in decreased glutathione transferase activity, in Kidney (PMID 31639282)
- [the compound Chloride results in increased abundance of the compound] which results in decreased glutathione transferase activity, in Erythrocytes, Membranes (PMID 26089033)
- [the compound Chloride results in increased abundance of the compound] which results in decreased glutathione transferase activity, in Lung (PMID 37819390)
- the compound results in decreased glutathione transferase activity, in Heart (PMID 23543441)
- the compound results in decreased glutathione transferase activity, in Liver (PMID 39270966)
- the compound results in decreased glutathione transferase activity, in Heart Ventricles (PMID 34237468)
- the compound results in increased glutathione transferase activity, in Brain (PMID 24952260)
- Fatty Acids, Omega-3 inhibits the reaction [[[nickel chloride results in increased abundance of Nickel] co-treated with [the compound Chloride results in increased abundance of the compound]] results in decreased glutathione transferase activity], in Liver (PMID 31639282)
- Fatty Acids, Omega-3 inhibits the reaction [[[nickel chloride results in increased abundance of Nickel] co-treated with [the compound Chloride results in increased abundance of the compound]] results in decreased glutathione transferase activity], in Kidney (PMID 31639282)
- Gallic Acid inhibits the reaction [the compound results in decreased glutathione transferase activity], in Heart Ventricles (PMID 34237468)
- Grape Seed Proanthocyanidins inhibits the reaction [[the compound Chloride results in increased abundance of the compound] which results in decreased glutathione transferase activity], in Erythrocytes, Membranes (PMID 26089033)
- [[nickel chloride results in increased abundance of Nickel] co-treated with [the compound Chloride results in increased abundance of the compound]] results in decreased glutathione transferase activity, in Liver (PMID 31639282)
- [[nickel chloride results in increased abundance of Nickel] co-treated with [the compound Chloride results in increased abundance of the compound]] results in decreased glutathione transferase activity, in Kidney (PMID 31639282)
- Quercetin inhibits the reaction [the compound results in decreased glutathione transferase activity], in Heart (PMID 23543441)
- Quercetin inhibits the reaction [the compound results in increased glutathione transferase activity], in Brain (PMID 24952260)
- [the compound Chloride results in increased abundance of the compound] which results in increased granuloma formation, in Adipose Tissue, White (PMID 38712533)
- [the compound Chloride results in increased abundance of the compound] which results in increased granuloma formation, in Liver (PMID 38712533)
- [the compound Chloride results in increased abundance of the compound] which affects hydrogen peroxide metabolic process, in Erythrocytes (PMID 26089033)
- [[the compound Chloride results in increased abundance of the compound] which affects hydrogen peroxide metabolic process] which results in increased abundance of Hydrogen Peroxide, in Erythrocytes (PMID 26089033)
- Grape Seed Proanthocyanidins inhibits the reaction [[[the compound Chloride results in increased abundance of the compound] which affects hydrogen peroxide metabolic process] which results in increased abundance of Hydrogen Peroxide], in Erythrocytes (PMID 26089033)
- [the compound Chloride results in increased abundance of the compound] which results in increased indoleamine 2,3-dioxygenase activity, in Cerebral Cortex (PMID 35489423)
- [the compound Chloride results in increased abundance of the compound] which results in increased indoleamine 2,3-dioxygenase activity, in Hippocampus (PMID 35489423)
- [the compound Chloride results in increased abundance of the compound] which results in increased inflammatory response, in Intestines (PMID 31390532)
- the compound results in increased inflammatory response, in Lung (PMID 38759447)
- Chlorogenic Acid inhibits the reaction [[the compound Chloride results in increased abundance of the compound] which results in increased inflammatory response], in Intestines (PMID 31390532)
- [Magnesium co-treated with Vitamin D] inhibits the reaction [the compound results in increased inflammatory response], in Lung (PMID 38759447)
- Vitamin D inhibits the reaction [the compound results in increased inflammatory response], in Lung (PMID 38759447)
- the compound inhibits the reaction [Rhodopsin results in increased inorganic cation import across plasma membrane], in Dorsal Raphe Nucleus, Serotonergic Neurons (PMID 27114535)
- the compound affects intestinal absorption, in Intestine, Small (PMID 32879253)
- [the compound affects intestinal absorption] which results in increased negative regulation of iron ion transport, in Jejunum (PMID 32879253)
- the compound affects iron ion homeostasis, in Kidney (PMID 38255838)
- the compound affects iron ion homeostasis, in Serum (PMID 38255838)
- the compound affects iron ion homeostasis, in Urine (PMID 38255838)
- [the compound affects iron ion homeostasis] which results in decreased abundance of Iron, in Kidney (PMID 38255838)
- [the compound affects iron ion homeostasis] which results in decreased abundance of Iron, in Serum (PMID 38255838)
- [the compound affects iron ion homeostasis] which results in decreased abundance of Iron, in Urine (PMID 38255838)
- [the compound Chloride results in increased abundance of the compound] which affects iron ion homeostasis, in PC12 Cells (PMID 34558789)
- [[the compound Chloride results in increased abundance of the compound] which affects iron ion homeostasis] which results in increased abundance of Iron, in PC12 Cells (PMID 34558789)
- MIR34A mRNA affects the reaction [[[the compound Chloride results in increased abundance of the compound] which affects iron ion homeostasis] which results in increased abundance of Iron], in PC12 Cells (PMID 34558789)
- [the compound affects tricarboxylic acid cycle] which results in decreased isocitrate dehydrogenase [NAD(P)+] activity, in Kidney (PMID 37342552)
- the compound results in decreased isocitrate dehydrogenase [NAD(P)+] activity, in Kidney (PMID 37342552)
- pinostrobin inhibits the reaction [[the compound affects tricarboxylic acid cycle] which results in decreased isocitrate dehydrogenase [NAD(P)+] activity], in Kidney (PMID 37342552)
- pinostrobin inhibits the reaction [the compound results in decreased isocitrate dehydrogenase [NAD(P)+] activity], in Kidney (PMID 37342552)
- the compound affects lactate dehydrogenase activity, in Liver (PMID 20143725)
- [the compound Chloride results in increased abundance of the compound] which results in increased lactate dehydrogenase activity, in Serum (PMID 31639282)
- [the compound Chloride results in increased abundance of the compound] which results in increased lactate dehydrogenase activity, in Plasma (PMID 26089033)
- the compound results in decreased lactate dehydrogenase activity, in Serum (PMID 38238535)
- Fatty Acids, Omega-3 inhibits the reaction [[[nickel chloride results in increased abundance of Nickel] co-treated with [the compound Chloride results in increased abundance of the compound]] results in increased lactate dehydrogenase activity], in Serum (PMID 31639282)
- morin inhibits the reaction [the compound results in decreased lactate dehydrogenase activity], in Serum (PMID 38238535)
- [[nickel chloride results in increased abundance of Nickel] co-treated with [the compound Chloride results in increased abundance of the compound]] results in increased lactate dehydrogenase activity, in Serum (PMID 31639282)
- [cadmium acetate results in increased abundance of the compound] which affects lactate metabolic process, in Testis (PMID 33404196)
- [[cadmium acetate results in increased abundance of the compound] which affects lactate metabolic process] which results in decreased abundance of Lactic Acid, in Testis (PMID 33404196)
- puerarin inhibits the reaction [[[cadmium acetate results in increased abundance of the compound] which affects lactate metabolic process] which results in decreased abundance of Lactic Acid], in Testis (PMID 33404196)
- the compound promotes the reaction [[Dietary Fats results in increased L-alanine:2-oxoglutarate aminotransferase activity] which results in increased activity of GPT protein], in Serum (PMID 39142430)
- the compound results in increased L-alanine:2-oxoglutarate aminotransferase activity, in Serum (PMID 35714484, 38238535)
- [the compound results in increased L-alanine:2-oxoglutarate aminotransferase activity] which results in increased activity of GPT protein, in Serum (PMID 35714484, 38238535)
- [the compound results in increased L-alanine:2-oxoglutarate aminotransferase activity] which results in increased activity of GPT protein, in Liver (PMID 34673407)
- morin inhibits the reaction [[the compound results in increased L-alanine:2-oxoglutarate aminotransferase activity] which results in increased activity of GPT protein], in Serum (PMID 38238535)
- Quercetin inhibits the reaction [[the compound results in increased L-alanine:2-oxoglutarate aminotransferase activity] which results in increased activity of GPT protein], in Serum (PMID 35714484)
- the compound results in decreased L-ascorbic acid biosynthetic process, in Heart (PMID 23543441)
- Quercetin inhibits the reaction [the compound results in decreased L-ascorbic acid biosynthetic process], in Heart (PMID 23543441)
- [the compound Chloride results in increased abundance of the compound] which affects L-ascorbic acid metabolic process, in Plasma (PMID 26089033)
- [the compound Chloride results in increased abundance of the compound] which affects L-ascorbic acid metabolic process, in Erythrocytes, Membranes (PMID 26089033)
- [[the compound Chloride results in increased abundance of the compound] which affects L-ascorbic acid metabolic process] which results in decreased abundance of Ascorbic Acid, in Plasma (PMID 26089033)
- [[the compound Chloride results in increased abundance of the compound] which affects L-ascorbic acid metabolic process] which results in decreased abundance of Ascorbic Acid, in Erythrocytes, Membranes (PMID 26089033)
- Grape Seed Proanthocyanidins inhibits the reaction [[[the compound Chloride results in increased abundance of the compound] which affects L-ascorbic acid metabolic process] which results in decreased abundance of Ascorbic Acid], in Plasma (PMID 26089033)
- Grape Seed Proanthocyanidins inhibits the reaction [[[the compound Chloride results in increased abundance of the compound] which affects L-ascorbic acid metabolic process] which results in decreased abundance of Ascorbic Acid], in Erythrocytes, Membranes (PMID 26089033)
- [the compound Chloride results in increased abundance of the compound] which results in increased L-aspartate:2-oxoglutarate aminotransferase activity, in Serum (PMID 31390532, 36718047)
- [the compound Chloride results in increased abundance of the compound] which results in increased L-aspartate:2-oxoglutarate aminotransferase activity, in Plasma (PMID 26089033)
- the compound promotes the reaction [Dietary Fats results in increased L-aspartate:2-oxoglutarate aminotransferase activity], in Serum (PMID 39142430)
- the compound results in decreased L-aspartate:2-oxoglutarate aminotransferase activity, in Serum (PMID 38238535)
- the compound results in increased L-aspartate:2-oxoglutarate aminotransferase activity, in Serum (PMID 34673407, 35714484)
- Chlorogenic Acid inhibits the reaction [[the compound Chloride results in increased abundance of the compound] which results in increased L-aspartate:2-oxoglutarate aminotransferase activity], in Serum (PMID 31390532)
- dendropanoxide inhibits the reaction [[the compound Chloride results in increased abundance of the compound] which results in increased L-aspartate:2-oxoglutarate aminotransferase activity], in Serum (PMID 36718047)
- Grape Seed Proanthocyanidins inhibits the reaction [[the compound Chloride results in increased abundance of the compound] which results in increased L-aspartate:2-oxoglutarate aminotransferase activity], in Plasma (PMID 26089033)
- morin inhibits the reaction [the compound results in decreased L-aspartate:2-oxoglutarate aminotransferase activity], in Serum (PMID 38238535)
- Quercetin inhibits the reaction [the compound results in increased L-aspartate:2-oxoglutarate aminotransferase activity], in Serum (PMID 35714484)
- Silymarin inhibits the reaction [[the compound Chloride results in increased abundance of the compound] which results in increased L-aspartate:2-oxoglutarate aminotransferase activity], in Serum (PMID 36718047)
- [the compound co-treated with decabromobiphenyl ether] affects leukocyte homeostasis, in Blood (PMID 27181932)
- Acetylcysteine inhibits the reaction [the compound results in increased leukocyte migration involved in inflammatory response], in Liver (PMID 33740178, 34711021)
- [the compound Chloride results in increased abundance of the compound] which results in increased leukocyte migration involved in inflammatory response, in Liver (PMID 36718047, 38712533)
- [the compound Chloride results in increased abundance of the compound] which results in increased leukocyte migration involved in inflammatory response, in Islets of Langerhans (PMID 38712533)
- [the compound Chloride results in increased abundance of the compound] which results in increased leukocyte migration involved in inflammatory response, in Ovary (PMID 33280922)

Compound: Cadmium (MeSH D002104)
